RHEA:15985: formate dehydrogenase

Enzyme classification: EC 1.17.1.9, formate dehydrogenase
Equation: formate + NAD(+) = CO2 + NADH
Left side:
- formate: CHEBI:15740; formula CHO2, charge -1; SMILES O=C[O-]
- NAD(+) [NAD(1−)]: CHEBI:57540; formula C21H26N7O14P2, charge -1; SMILES NC(=O)c1ccc[n+]([C@@H]2O[C@H](COP(=O)([O-])OP(=O)([O-])OC[C@H]3O[C@@H](n4cnc5c(N)ncnc54)[C@H](O)[C@@H]3O)[C@@H](O)[C@H]2O)c1
Right side:
- CO2 [carbon dioxide]: CHEBI:16526; formula CO2, charge 0; SMILES O=C=O
- NADH [NADH(2−)]: CHEBI:57945; formula C21H27N7O14P2, charge -2; SMILES NC(=O)C1=CN([C@@H]2O[C@H](COP(=O)([O-])OP(=O)([O-])OC[C@H]3O[C@@H](n4cnc5c(N)ncnc54)[C@H](O)[C@@H]3O)[C@@H](O)[C@H]2O)C=CC1
Reaction SMILES (left to right): [H]C(=O)[O-].NC(=O)C1=CC=C[N+]([C@@H]2O[C@H](COP(=O)([O-])OP(=O)([O-])OC[C@H]3O[C@@H](N4C=NC5=C4N=CN=C5N)[C@H](O)[C@@H]3O)[C@@H](O)[C@H]2O)=C1>>O=C=O.NC(=O)C1=CN([C@@H]2O[C@H](COP(=O)([O-])OP(=O)([O-])OC[C@H]3O[C@@H](N4C=NC5=C4N=CN=C5N)[C@H](O)[C@@H]3O)[C@@H](O)[C@H]2O)C=CC1
Status: approved, chemically balanced.
Gene Ontology function: GO:0008863 formate dehydrogenase (NAD+) activity
Cross-references: MetaCyc 1.2.1.2-RXN; KEGG R00519

Enzymes curated in Swiss-Prot (30 proteins, 28 organisms):
- Arabidopsis thaliana (Mouse-ear cress): FDH1, Formate dehydrogenase, chloroplastic/mitochondrial (Q9S7E4; experimental; PMID:11074273)
- Candida boidinii (Yeast): FDH1, Formate dehydrogenase (O13437; experimental; PMID:10691964, PMID:11171126, PMID:1248477, PMID:17525463, PMID:9226256)
- Pseudomonas sp. (strain 101) (Achromobacter parvulus T1): Formate dehydrogenase (P33160; experimental; PMID:12144528, PMID:8484798)
- Saccharomyces cerevisiae (strain ATCC 204508 / S288c) (Baker's yeast): FDH1, Formate dehydrogenase 1 (Q08911; experimental; PMID:12144528)
- Solanum tuberosum (Potato): FDH1, Formate dehydrogenase, mitochondrial (Q07511; experimental; PMID:8278546)
- Thermochaetoides thermophila (strain DSM 1495 / CBS 144.50 / DAOM 24625 / IMI 039719) (Chaetomium thermophilum): FDH, Formate dehydrogenase (G0SGU4; experimental)
- Aspergillus nidulans (strain FGSC A4 / ATCC 38163 / CBS 112.46 / NRRL 194 / M139) (Emericella nidulans): aciA, Formate dehydrogenase (Q03134; by sequence model)
- Escherichia coli (strain K12): fdoG, Formate dehydrogenase-O major subunit (P32176)
- Haemophilus influenzae (strain ATCC 51907 / DSM 11121 / KW20 / Rd): fdxG, Formate dehydrogenase major subunit (P46448)
- Hordeum vulgare (Barley): Formate dehydrogenase, mitochondrial (Q9ZRI8; by sequence model)
- Megalodesulfovibrio gigas (Desulfovibrio gigas): fdhA, Formate dehydrogenase subunit alpha (Q934F5; curator inference)
- Neurospora crassa (strain ATCC 24698 / 74-OR23-1A / CBS 708.71 / DSM 1257 / FGSC 987): fdh, Formate dehydrogenase (Q07103; by sequence model)
- Oryza sativa subsp. japonica (Rice): Os06g0486900, Formate dehydrogenase 2, mitochondrial (Q67U69; by sequence model); Os06g0486800, Formate dehydrogenase 1, mitochondrial (Q9SXP2; by sequence model)
- Pichia angusta (Yeast) (Hansenula polymorpha): FMDH, Formate dehydrogenase (P33677; by sequence model)
- Saccharomyces cerevisiae (strain CEN.PK113-7D) (Baker's yeast): FDH1, Formate dehydrogenase 1 (N1P3Y5; by sequence model); FDH2, Formate dehydrogenase 2 (P0CT22; by sequence model)
- Saccharomyces cerevisiae (strain Lalvin EC1118 / Prise de mousse) (Baker's yeast): FDH1, Formate dehydrogenase 1 (C8ZHD6; by sequence model)
- Saccharomyces cerevisiae (strain YJM789) (Baker's yeast): FDH1, Formate dehydrogenase 1 (A6ZN46; by sequence model)
- Staphylococcus aureus (strain COL): SACOL2301, Putative formate dehydrogenase SACOL2301 (Q5HDP9)
- Staphylococcus aureus (strain MRSA252): SAR2393, Putative formate dehydrogenase SAR2393 (Q6GEC4)
- Staphylococcus aureus (strain MSSA476): SAS2201, Putative formate dehydrogenase SAS2201 (Q6G711)
- Staphylococcus aureus (strain MW2): MW2229, Putative formate dehydrogenase MW2229 (Q7A057)
- Staphylococcus aureus (strain Mu50 / ATCC 700699): SAV2309, Putative formate dehydrogenase SAV2309 (Q931G2)
- Staphylococcus aureus (strain N315): SA2102, Putative formate dehydrogenase SA2102 (Q99RW4)
- Staphylococcus aureus (strain NCTC 8325 / PS 47): SAOUHSC_02582, Putative formate dehydrogenase SAOUHSC_02582 (Q2FVV9)
- Staphylococcus aureus (strain USA300): SAUSA300_2258, Putative formate dehydrogenase SAUSA300_2258 (Q2FEI5)
- Staphylococcus aureus (strain bovine RF122 / ET3-1): SAB2186c, Putative formate dehydrogenase SAB2186c (Q2YYT1)
- Staphylococcus haemolyticus (strain JCSC1435): SH0748, Putative formate dehydrogenase SH0748 (Q4L8G8)
- Staphylococcus saprophyticus subsp. saprophyticus (strain ATCC 15305 / DSM 20229 / NCIMB 8711 / NCTC 7292 / S-41): SSP0601, Putative formate dehydrogenase SSP0601 (Q49ZN0)

Literature: PMID:1657982, PMID:14886318
